Reaction catalysed:
- [DsbA protein]-dithiol + a quinone = [DsbA protein]-disulfide + a quinol
Rhea reactions: [DsbA protein]-dithiol + a quinone = [DsbA protein]-disulfide + a quinol (RHEA:20928)

This is EC 1.8.5.9, protein dithiol:quinone oxidoreductase DsbB.
Class: Oxidoreductases (EC 1.-.-.-) > Acting on a sulfur group of donors (EC 1.8.-.-) > With a quinone or similar compound as acceptor (EC 1.8.5.-)
Comments:
- DsbB is a protein found in Gram-negative bacteria that functions within a pathway for protein disulfide bond formation.
- The enzyme catalyzes the oxidation of the DsbA protein by generating disulfide bonds de novo via the reduction of membrane quinones. cf. EC 1.8.4.15.
